MNXR118490: reaction in the MetaNetX namespace

Reaction: formate + Methanofuran = Formylmethanofuran + H2O
Not balanced or not checked.

The same reaction in each source database:
- MetaCyc RXN-14028: a formylmethanofuran + H2O = a methanofuran + formate
- ModelSEED rxn45531: H2O + Formyl-methanofurans = Formate + Methanofurans
